# BCL6-HDAC9 complex

Organism: Homo sapiens
Source: CORUM
Cell line: human brain, HEK293T cells
Purification: western blot; flag tag; coimmunoprecipitation; gst pull down
Reference: PMID 12590135

The HDAC9 gene encodes multiple protein isoforms, some of which display distinct cellular localization patterns. For example, full-length HDAC9 is localized in the nucleus, but the isoform lacking the region encoded by exon 7 is in the cytoplasm. HDAC9 interacts and co-localizes in vivo with a number of transcriptional repressors like BCL6. Results suggest that HDAC9 plays a role in hematopoiesis; its deregulated expression may be associated with some human cancers (PMID: 12590135).

Subunits (2):
- BCL6 (BCL6 transcription repressor): B-cell lymphoma 6 protein
- HDAC9 (histone deacetylase 9): Histone deacetylase 9

Functions: histone deacetylase activity; regulation of gene expression; histone deacetylase binding
